Genetic and cellular processes that lead to phenotypic changes
Climate change-induced stress in the honey bee Apis mellifera L.- a genetic review. Soledad Sagastume, et al. Front Physiol. 2025;16(NA). PMC12484183, F1

Overview of the genetic and cellular processes that lead to phenotypic changes. Cellular biomarkers include genes related to stress resistance (genotypes and gene-expression levels), epigenetic factors influencing gene expression, detection of mRNA variants produced by alternative splicing (AS), and the study of the corresponding synthetized proteins and their role in the different stress-related pathways such as heat shock response, immunity, metabolism and RedOx homeostasis. All of these characteristics confer different phenotypic plasticity to each individual
